QIN_4HPT/DRY_UP
Arabidopsis thaliana, PlantGSEA

Up-regulated in 4hPT v Dry (Table S12 PubmedID:19714218)

For successful reproduction in flowering plants, a single-celled pollen tube must rapidly extend through female pistil tissue, locate female gametes, and deliver sperm. Pollen tubes undergo a dramatic transformation while growing in the pistil; they grow faster compared to tubes grown in vitro and become competent to perceive and respond to navigation cues secreted by the pistil. The genes expressed by pollen tubes in response to growth in the pistil have not been characterized. We used a surgical procedure to obtain large quantities of uncontaminated pollen tubes that grew through the pistil and defined their transcriptome by microarray analysis. Importantly, we identify a set of genes that are specifically expressed in pollen tubes in response to their growth in the pistil and are not expressed during other stages of pollen or plant development. We analyzed mutants in 33 pollen tube¨Cexpressed genes using a sensitive series of pollen function assays and demonstrate that seven of these genes are critical for pollen tube growth; two specifically disrupt growth in the pistil. By identifying pollen tube genes induced by the pistil and describing a mutant analysis scheme to understand their function, we lay the founDation for functional genomic analysis of pollen¨Cpistil interactions

Authors: Liming Lai and Xijin Ge
Collection: Literature

Genes (153):
ABCB9, ABCG14, ABCG2, ACA4, ACS6, AGD11, AGL49, AGP1, AGP15, AOX1A, AT1G04770, AT1G09575, AT1G12320, AT1G18280, AT1G27620, AT1G29770, AT1G32920, AT1G42470, AT1G50740, AT1G53010, AT1G53540, AT1G54050, AT1G59860, AT1G59910, AT1G60420,
AT1G66220, AT1G67640, AT1G67670, AT1G69840, AT1G74450, AT1G76640, AT2G01920, AT2G05160, AT2G07020, AT2G19440, AT2G21430, AT2G21510, AT2G23120, AT2G23970, AT2G24460, AT2G29500, AT2G30310, AT2G30630, AT2G31550, AT2G37540, AT2G38480, AT2G38920, AT2G46600, AT2G46915, AT3G02125,
AT3G05770, AT3G09540, AT3G10300, AT3G15860, AT3G19690, AT3G19940, AT3G24790, AT3G26870, AT3G43550, AT3G46220, AT3G47800, AT3G53650, AT3G56540, AT3G59460, AT4G02160, AT4G08670, AT4G12980, AT4G13760, AT4G18070, AT4G18950, AT4G21323, AT4G25040, AT4G26830, AT4G29780, AT4G30490,
AT4G33920, AT4G34600, AT5G02730, AT5G03810, AT5G04760, AT5G08480, AT5G09280, AT5G10695, AT5G11820, AT5G13200, AT5G15560, AT5G20310, AT5G26100, AT5G26220, AT5G35380, AT5G36720, AT5G39200, AT5G41100, AT5G45650, AT5G46200, AT5G46780, AT5G51440, AT5G55400, AT5G61620, AT5G64870,
AtCDC48B, BAG6, BETAG4, BG5, BGLU12, BGLU14, BGLU15, CIPK13, CIPK15, CIPK18, CP1, CT-BMY, CYP735A1, DIC2, DREB2A, ELF4-L2, ERD14, ERD7, GATL10, Hop3, HSP17.6II, HSP18.2, Hsp70-2, HSP81-2, LEA3,
LSU2, MBF1C, MEE23, NET2B, NIP4;1, ORP4C, PATL1, PCAP1, PMZ, PPCK2, PUB22, PUB23, RALFL12, RBK1, RHS17, SAR1, SAR1B, SKIP2, SOUL-1, SPP2, STP4, SYP122, TET16, TET8, TUB7,
UGE1, UGE3, WRKY34
